Relations of Homo sapiens RPIA in PANTHER, through Pathway Commons
The pairs below are inferred automatically from reactions and complexes. Any citations are for those, not for the pair itself.

RPIA catalyses a step that follows the step catalysed by PGD [PMID 3858849, 3932573, 3994686, 4382012, 8978909, 9920387 and 2 more].
RPIA catalyses a step that precedes the step catalysed by TKT [PMID 8419340, 14988808].